Curated chemical-gene interactions, Comparative Toxicogenomics Database
Organism: Rattus norvegicus

Interactions in context:
- ALDH1A1 protein results in increased oxidation of the compound (PMID 10998257)

Compound: retinal dimer (MeSH C525876)
